perfluorooctane sulfonic acid (part 19 of 39)
Mus musculus, Comparative Toxicogenomics Database, MeSH C076994

- [perfluorooctane sulfonic acid co-treated with Pectins] results in increased expression of LIMK1 mRNA (PMID 36331819)
- [perfluorooctane sulfonic acid co-treated with Cellulose] results in decreased expression of LIN7A mRNA (PMID 36331819)
- [perfluorooctane sulfonic acid co-treated with Pectins] results in increased expression of LINGO4 mRNA (PMID 36331819)
- [perfluorooctane sulfonic acid co-treated with Cellulose] results in decreased expression of LIPA mRNA (PMID 36331819)
- [perfluorooctane sulfonic acid co-treated with Inulin] results in decreased expression of LIPA mRNA (PMID 36331819)
- [perfluorooctane sulfonic acid co-treated with Cellulose] results in decreased expression of LIPC mRNA (PMID 36331819)
- [perfluorooctane sulfonic acid co-treated with Cellulose] results in decreased expression of LIPG mRNA (PMID 36331819)
- [perfluorooctane sulfonic acid co-treated with Inulin] results in decreased expression of LIPG mRNA (PMID 36331819)
- [perfluorooctane sulfonic acid co-treated with Pectins] results in decreased expression of LIPG mRNA (PMID 36331819)
- [perfluorooctane sulfonic acid co-treated with Pectins] results in increased expression of LIPO3 mRNA (PMID 36331819)
- [perfluorooctane sulfonic acid co-treated with Cellulose] results in decreased expression of LITAF mRNA (PMID 36331819)
- [perfluorooctane sulfonic acid co-treated with Inulin] results in decreased expression of LITAF mRNA (PMID 36331819)
- [perfluorooctane sulfonic acid co-treated with Cellulose] results in decreased expression of LITAFD mRNA (PMID 36331819)
- [perfluorooctane sulfonic acid co-treated with Cellulose] results in decreased expression of LMAN2L mRNA (PMID 36331819)
- [perfluorooctane sulfonic acid co-treated with Pectins] results in increased expression of LMBR1 mRNA (PMID 36331819)
- [perfluorooctane sulfonic acid co-treated with Cellulose] results in increased expression of LMNA mRNA (PMID 36331819)
- [perfluorooctane sulfonic acid co-treated with Pectins] results in increased expression of LMNA mRNA (PMID 36331819)
- [perfluorooctane sulfonic acid co-treated with Cellulose] results in increased expression of LMNB2 mRNA (PMID 36331819)
- [perfluorooctane sulfonic acid co-treated with Cellulose] results in decreased expression of LMO2 mRNA (PMID 36331819)
- [perfluorooctane sulfonic acid co-treated with Cellulose] results in decreased expression of LMTK2 mRNA (PMID 36331819)
- [perfluorooctane sulfonic acid co-treated with Cellulose] results in decreased expression of LNCPPARA mRNA (PMID 36331819)
- [perfluorooctane sulfonic acid co-treated with Pectins] results in decreased expression of LNCPPARA mRNA (PMID 36331819)
- [perfluorooctane sulfonic acid co-treated with Cellulose] results in decreased expression of LNPEP mRNA (PMID 36331819)
- [perfluorooctane sulfonic acid co-treated with Cellulose] results in increased expression of LONP1 mRNA (PMID 36331819)
- [perfluorooctane sulfonic acid co-treated with Inulin] results in decreased expression of LOX mRNA (PMID 36331819)
- [perfluorooctane sulfonic acid co-treated with Inulin] results in decreased expression of LOXL1 mRNA (PMID 36331819)
- [perfluorooctane sulfonic acid co-treated with Cellulose] results in increased expression of LOXL2 mRNA (PMID 36331819)
- [perfluorooctane sulfonic acid co-treated with Cellulose] results in decreased expression of LOXL4 mRNA (PMID 36331819)
- [perfluorooctane sulfonic acid co-treated with Inulin] results in decreased expression of LOXL4 mRNA (PMID 36331819)
- [perfluorooctane sulfonic acid co-treated with Pectins] results in decreased expression of LOXL4 mRNA (PMID 36331819)
- [perfluorooctane sulfonic acid co-treated with Cellulose] results in increased expression of LPAR3 mRNA (PMID 36331819)
- [perfluorooctane sulfonic acid co-treated with Inulin] results in increased expression of LPAR4 mRNA (PMID 36331819)
- [perfluorooctane sulfonic acid co-treated with Cellulose] results in decreased expression of LPAR6 mRNA (PMID 36331819)
- [perfluorooctane sulfonic acid co-treated with Cellulose] results in increased expression of LPCAT3 mRNA (PMID 36331819)
- [perfluorooctane sulfonic acid co-treated with Inulin] results in increased expression of LPCAT3 mRNA (PMID 36331819)
- [perfluorooctane sulfonic acid co-treated with Pectins] results in increased expression of LPCAT3 mRNA (PMID 36331819)
- [perfluorooctane sulfonic acid co-treated with Cellulose] results in decreased expression of LPGAT1 mRNA (PMID 36331819)
- [perfluorooctane sulfonic acid co-treated with Cellulose] results in decreased expression of LPIN1 mRNA (PMID 36331819)
- [perfluorooctane sulfonic acid co-treated with Inulin] results in decreased expression of LPIN1 mRNA (PMID 36331819)
- [perfluorooctane sulfonic acid co-treated with Pectins] results in decreased expression of LPIN1 mRNA (PMID 36331819)
- [perfluorooctane sulfonic acid co-treated with Cellulose] results in decreased expression of LPIN2 mRNA (PMID 36331819)
- [perfluorooctane sulfonic acid co-treated with Cellulose] results in increased expression of LPIN3 mRNA (PMID 36331819)
- [perfluorooctane sulfonic acid co-treated with Cellulose] results in increased expression of LPL mRNA (PMID 36331819)
- [perfluorooctane sulfonic acid co-treated with Inulin] results in increased expression of LPL mRNA (PMID 36331819)
- [perfluorooctane sulfonic acid co-treated with Pectins] results in increased expression of LPL mRNA (PMID 36331819)
- [perfluorooctane sulfonic acid co-treated with Cellulose] results in decreased expression of LRFN3 mRNA (PMID 36331819)
- [perfluorooctane sulfonic acid co-treated with Inulin] results in decreased expression of LRFN3 mRNA (PMID 36331819)
- [perfluorooctane sulfonic acid co-treated with Pectins] results in decreased expression of LRFN3 mRNA (PMID 36331819)
- [perfluorooctane sulfonic acid co-treated with Cellulose] results in decreased expression of LRG1 mRNA (PMID 36331819)
- [perfluorooctane sulfonic acid co-treated with Pectins] results in decreased expression of LRG1 mRNA (PMID 36331819)
- [perfluorooctane sulfonic acid co-treated with Pectins] results in decreased expression of LRIG1 mRNA (PMID 36331819)
- [perfluorooctane sulfonic acid co-treated with Cellulose] results in decreased expression of LRIT1 mRNA (PMID 36331819)
- [perfluorooctane sulfonic acid co-treated with Pectins] results in decreased expression of LRIT1 mRNA (PMID 36331819)
- [perfluorooctane sulfonic acid co-treated with Pectins] results in decreased expression of LRIT2 mRNA (PMID 36331819)
- [perfluorooctane sulfonic acid co-treated with Cellulose] results in decreased expression of LRP1 mRNA (PMID 36331819)
- [perfluorooctane sulfonic acid co-treated with Pectins] results in decreased expression of LRP1 mRNA (PMID 36331819)
- [perfluorooctane sulfonic acid co-treated with Inulin] results in decreased expression of LRP10 mRNA (PMID 36331819)
- [perfluorooctane sulfonic acid co-treated with Cellulose] results in decreased expression of LRP2 mRNA (PMID 36331819)
- [perfluorooctane sulfonic acid co-treated with Cellulose] results in increased expression of LRP3 mRNA (PMID 36331819)
- [perfluorooctane sulfonic acid co-treated with Cellulose] results in decreased expression of LRP5 mRNA (PMID 36331819)
- [perfluorooctane sulfonic acid co-treated with Inulin] results in decreased expression of LRP5 mRNA (PMID 36331819)
- [perfluorooctane sulfonic acid co-treated with Pectins] results in decreased expression of LRP5 mRNA (PMID 36331819)
- [perfluorooctane sulfonic acid co-treated with Cellulose] results in decreased expression of LRP6 mRNA (PMID 36331819)
- [perfluorooctane sulfonic acid co-treated with Cellulose] results in increased expression of LRPPRC mRNA (PMID 36331819)
- [perfluorooctane sulfonic acid co-treated with Cellulose] results in decreased expression of LRRC15 mRNA (PMID 36331819)
- [perfluorooctane sulfonic acid co-treated with Cellulose] results in decreased expression of LRRC18 mRNA (PMID 36331819)
- [perfluorooctane sulfonic acid co-treated with Inulin] results in decreased expression of LRRC18 mRNA (PMID 36331819)
- [perfluorooctane sulfonic acid co-treated with Cellulose] results in increased expression of LRRC19 mRNA (PMID 36331819)
- [perfluorooctane sulfonic acid co-treated with Inulin] results in increased expression of LRRC19 mRNA (PMID 36331819)
- [perfluorooctane sulfonic acid co-treated with Cellulose] results in increased expression of LRRC25 mRNA (PMID 36331819)
- [perfluorooctane sulfonic acid co-treated with Cellulose] results in increased expression of LRRC28 mRNA (PMID 36331819)
- [perfluorooctane sulfonic acid co-treated with Cellulose] results in decreased expression of LRRC29 mRNA (PMID 36331819)
- [perfluorooctane sulfonic acid co-treated with Cellulose] results in decreased expression of LRRC3 mRNA (PMID 36331819)
- [perfluorooctane sulfonic acid co-treated with Pectins] results in increased expression of LRRC39 mRNA (PMID 36331819)
- [perfluorooctane sulfonic acid co-treated with Cellulose] results in increased expression of LRRC46 mRNA (PMID 36331819)
- [perfluorooctane sulfonic acid co-treated with Cellulose] results in increased expression of LRRC51 mRNA (PMID 36331819)
- [perfluorooctane sulfonic acid co-treated with Inulin] results in increased expression of LRRC51 mRNA (PMID 36331819)
- [perfluorooctane sulfonic acid co-treated with Pectins] results in increased expression of LRRC51 mRNA (PMID 36331819)
- [perfluorooctane sulfonic acid co-treated with Cellulose] results in increased expression of LRRC58 mRNA (PMID 36331819)
- [perfluorooctane sulfonic acid co-treated with Inulin] results in decreased expression of LRRC59 mRNA (PMID 36331819)
- [perfluorooctane sulfonic acid co-treated with Cellulose] results in increased expression of LRRC8A mRNA (PMID 36331819)
- [perfluorooctane sulfonic acid co-treated with Cellulose] results in increased expression of LRRC8E mRNA (PMID 36331819)
- [perfluorooctane sulfonic acid co-treated with Cellulose] results in decreased expression of LRRD1 mRNA (PMID 36331819)
- [perfluorooctane sulfonic acid co-treated with Cellulose] results in decreased expression of LRRFIP1 mRNA (PMID 36331819)
- [perfluorooctane sulfonic acid co-treated with Inulin] results in decreased expression of LRRFIP1 mRNA (PMID 36331819)
- [perfluorooctane sulfonic acid co-treated with Inulin] results in increased expression of LRSAM1 mRNA (PMID 36331819)
- [perfluorooctane sulfonic acid co-treated with Cellulose] results in decreased expression of LRTM1 mRNA (PMID 36331819)
- [perfluorooctane sulfonic acid co-treated with Pectins] results in decreased expression of LRTM1 mRNA (PMID 36331819)
- [perfluorooctane sulfonic acid co-treated with Cellulose] results in increased expression of LRTM2 mRNA (PMID 36331819)
- [perfluorooctane sulfonic acid co-treated with Pectins] results in increased expression of LRTM2 mRNA (PMID 36331819)
- [perfluorooctane sulfonic acid co-treated with Cellulose] results in increased expression of LSM10 mRNA (PMID 36331819)
- [perfluorooctane sulfonic acid co-treated with Inulin] results in increased expression of LSM10 mRNA (PMID 36331819)
- [perfluorooctane sulfonic acid co-treated with Pectins] results in increased expression of LSM10 mRNA (PMID 36331819)
- [perfluorooctane sulfonic acid co-treated with Cellulose] results in increased expression of LSM12 mRNA (PMID 36331819)
- [perfluorooctane sulfonic acid co-treated with Pectins] results in increased expression of LSM3 mRNA (PMID 36331819)
- [perfluorooctane sulfonic acid co-treated with Inulin] results in increased expression of LSM4 mRNA (PMID 36331819)
- [perfluorooctane sulfonic acid co-treated with Cellulose] results in increased expression of LSM7 mRNA (PMID 36331819)
- [perfluorooctane sulfonic acid co-treated with Pectins] results in increased expression of LSM7 mRNA (PMID 36331819)
- [perfluorooctane sulfonic acid co-treated with Cellulose] results in increased expression of LSM8 mRNA (PMID 36331819)
- PPARA protein promotes the reaction [perfluorooctane sulfonic acid results in increased expression of LSS mRNA] (PMID 20936131)
- [perfluorooctane sulfonic acid co-treated with Pectins] results in decreased expression of LTB4R1 mRNA (PMID 36331819)
- [perfluorooctane sulfonic acid co-treated with Pectins] results in decreased expression of LTB4R2 mRNA (PMID 36331819)
- [perfluorooctane sulfonic acid co-treated with Cellulose] results in increased expression of LTBP1 mRNA (PMID 36331819)
- [perfluorooctane sulfonic acid co-treated with Cellulose] results in increased expression of LTBP2 mRNA (PMID 36331819)
- [perfluorooctane sulfonic acid co-treated with Inulin] results in decreased expression of LTBP2 mRNA (PMID 36331819)
- [perfluorooctane sulfonic acid co-treated with Inulin] results in decreased expression of LTBP3 mRNA (PMID 36331819)
- [perfluorooctane sulfonic acid co-treated with Inulin] results in increased expression of LTBR mRNA (PMID 36331819)
- [perfluorooctane sulfonic acid co-treated with Pectins] results in decreased expression of LTC4S mRNA (PMID 36331819)
- [perfluorooctane sulfonic acid co-treated with Cellulose] results in decreased expression of LUC7L2 mRNA (PMID 36331819)
- [perfluorooctane sulfonic acid co-treated with Pectins] results in decreased expression of LUC7L2 mRNA (PMID 36331819)
- [perfluorooctane sulfonic acid co-treated with Inulin] results in decreased expression of LUM mRNA (PMID 36331819)
- [perfluorooctane sulfonic acid co-treated with Cellulose] results in decreased expression of LURAP1 mRNA (PMID 36331819)
- [perfluorooctane sulfonic acid co-treated with Cellulose] results in decreased expression of LURAP1L mRNA (PMID 36331819)
- [perfluorooctane sulfonic acid co-treated with Inulin] results in decreased expression of LURAP1L mRNA (PMID 36331819)
- [perfluorooctane sulfonic acid co-treated with Pectins] results in decreased expression of LURAP1L mRNA (PMID 36331819)
- [perfluorooctane sulfonic acid co-treated with Inulin] results in decreased expression of LY6A mRNA (PMID 36331819)
- [perfluorooctane sulfonic acid co-treated with Inulin] results in decreased expression of LY6C2 mRNA (PMID 36331819)
- [perfluorooctane sulfonic acid co-treated with Cellulose] results in increased expression of LY6D mRNA (PMID 36331819)
- [perfluorooctane sulfonic acid co-treated with Pectins] results in increased expression of LY6D mRNA (PMID 36331819)
- [perfluorooctane sulfonic acid co-treated with Inulin] results in decreased expression of LY6E mRNA (PMID 36331819)
- [perfluorooctane sulfonic acid co-treated with Pectins] results in decreased expression of LY6E mRNA (PMID 36331819)
- [perfluorooctane sulfonic acid co-treated with Pectins] results in increased expression of LY96 mRNA (PMID 36331819)
- [perfluorooctane sulfonic acid co-treated with Inulin] results in decreased expression of LYNX1 mRNA (PMID 36331819)
- [perfluorooctane sulfonic acid co-treated with Cellulose] results in increased expression of LYPLAL1 mRNA (PMID 36331819)
- [perfluorooctane sulfonic acid co-treated with Inulin] results in increased expression of LYPLAL1 mRNA (PMID 36331819)
- [perfluorooctane sulfonic acid co-treated with Pectins] results in increased expression of LYPLAL1 mRNA (PMID 36331819)
- [perfluorooctane sulfonic acid co-treated with Cellulose] results in increased expression of LYRM2 mRNA (PMID 36331819)
- [perfluorooctane sulfonic acid co-treated with Cellulose] results in increased expression of LYRM4 mRNA (PMID 36331819)
- [perfluorooctane sulfonic acid co-treated with Cellulose] results in increased expression of LYRM7 mRNA (PMID 36331819)
- [perfluorooctane sulfonic acid co-treated with Pectins] results in increased expression of LYRM7 mRNA (PMID 36331819)
- [perfluorooctane sulfonic acid co-treated with Inulin] results in increased expression of LYRM9 mRNA (PMID 36331819)
- [perfluorooctane sulfonic acid co-treated with Cellulose] results in decreased expression of LYSMD1 mRNA (PMID 36331819)
- [perfluorooctane sulfonic acid co-treated with Inulin] results in increased expression of LYSMD1 mRNA (PMID 36331819)
- [perfluorooctane sulfonic acid co-treated with Cellulose] results in increased expression of LYSMD2 mRNA (PMID 36331819)
- [perfluorooctane sulfonic acid co-treated with Pectins] results in increased expression of LYSMD2 mRNA (PMID 36331819)
- [perfluorooctane sulfonic acid co-treated with Cellulose] results in decreased expression of LYSMD4 mRNA (PMID 36331819)
- [perfluorooctane sulfonic acid co-treated with Cellulose] results in increased expression of LYVE1 mRNA (PMID 36331819)
- [perfluorooctane sulfonic acid co-treated with Cellulose] results in increased expression of LYZ2 mRNA (PMID 36331819)
- [perfluorooctane sulfonic acid co-treated with Inulin] results in decreased expression of LZIC mRNA (PMID 36331819)
- [perfluorooctane sulfonic acid co-treated with Cellulose] results in increased expression of M6PR mRNA (PMID 36331819)
- [perfluorooctane sulfonic acid co-treated with Pectins] results in increased expression of M6PR mRNA (PMID 36331819)
- [perfluorooctane sulfonic acid co-treated with Cellulose] results in decreased expression of MACF1 mRNA (PMID 36331819)
- [perfluorooctane sulfonic acid co-treated with Cellulose] results in decreased expression of MACIR mRNA (PMID 36331819)
- [perfluorooctane sulfonic acid co-treated with Cellulose] results in increased expression of MAD2L1 mRNA (PMID 36331819)
- [perfluorooctane sulfonic acid co-treated with Pectins] results in increased expression of MAD2L1 mRNA (PMID 36331819)
- [perfluorooctane sulfonic acid co-treated with Cellulose] results in increased expression of MAD2L1BP mRNA (PMID 36331819)
- [perfluorooctane sulfonic acid co-treated with Cellulose] results in decreased expression of MADD mRNA (PMID 36331819)
- [perfluorooctane sulfonic acid co-treated with Inulin] results in decreased expression of MAFB mRNA (PMID 36331819)
- [perfluorooctane sulfonic acid co-treated with Pectins] results in increased expression of MAFF mRNA (PMID 36331819)
- [perfluorooctane sulfonic acid co-treated with Cellulose] results in increased expression of MAGED2 mRNA (PMID 36331819)
- [perfluorooctane sulfonic acid co-treated with Pectins] results in increased expression of MAGED2 mRNA (PMID 36331819)
- [perfluorooctane sulfonic acid co-treated with Cellulose] results in decreased expression of MAGI3 mRNA (PMID 36331819)
- [perfluorooctane sulfonic acid co-treated with Inulin] results in decreased expression of MAGI3 mRNA (PMID 36331819)
- [perfluorooctane sulfonic acid co-treated with Pectins] results in decreased expression of MAGI3 mRNA (PMID 36331819)
- [perfluorooctane sulfonic acid co-treated with Cellulose] results in increased expression of MAGOH mRNA (PMID 36331819)
- [perfluorooctane sulfonic acid co-treated with Inulin] results in increased expression of MAIP1 mRNA (PMID 36331819)
- [perfluorooctane sulfonic acid co-treated with Inulin] results in decreased expression of MAMDC2 mRNA (PMID 36331819)
- [perfluorooctane sulfonic acid co-treated with Cellulose] results in decreased expression of MAML1 mRNA (PMID 36331819)
- [perfluorooctane sulfonic acid co-treated with Pectins] results in decreased expression of MAML1 mRNA (PMID 36331819)
- [perfluorooctane sulfonic acid co-treated with Cellulose] results in decreased expression of MAN1A mRNA (PMID 36331819)
- [perfluorooctane sulfonic acid co-treated with Cellulose] results in decreased expression of MAN1A2 mRNA (PMID 36331819)
- [perfluorooctane sulfonic acid co-treated with Pectins] results in decreased expression of MAN1A2 mRNA (PMID 36331819)
- [perfluorooctane sulfonic acid co-treated with Cellulose] results in increased expression of MAN2B2 mRNA (PMID 36331819)
- [perfluorooctane sulfonic acid co-treated with Cellulose] results in increased expression of MAN2C1 mRNA (PMID 36331819)
- [perfluorooctane sulfonic acid co-treated with Cellulose] results in decreased expression of MANF mRNA (PMID 36331819)
- [perfluorooctane sulfonic acid co-treated with Pectins] results in decreased expression of MANF mRNA (PMID 36331819)
- [perfluorooctane sulfonic acid co-treated with Inulin] results in decreased expression of MANSC1 mRNA (PMID 36331819)
- [perfluorooctane sulfonic acid co-treated with Cellulose] results in increased expression of MAOA mRNA (PMID 36331819)
- [perfluorooctane sulfonic acid co-treated with Inulin] results in increased expression of MAOA mRNA (PMID 36331819)
- [perfluorooctane sulfonic acid co-treated with Pectins] results in increased expression of MAOA mRNA (PMID 36331819)
- [perfluorooctane sulfonic acid co-treated with Cellulose] results in increased expression of MAP1LC3B mRNA (PMID 36331819)
- [perfluorooctane sulfonic acid co-treated with Inulin] results in increased expression of MAP2K3 mRNA (PMID 36331819)
- [perfluorooctane sulfonic acid co-treated with Pectins] results in increased expression of MAP2K3 mRNA (PMID 36331819)
- [perfluorooctane sulfonic acid co-treated with Cellulose] results in decreased expression of MAP3K10 mRNA (PMID 36331819)
- [perfluorooctane sulfonic acid co-treated with Pectins] results in decreased expression of MAP3K11 mRNA (PMID 36331819)
- [perfluorooctane sulfonic acid co-treated with Cellulose] results in decreased expression of MAP3K21 mRNA (PMID 36331819)
- [perfluorooctane sulfonic acid co-treated with Inulin] results in decreased expression of MAP3K21 mRNA (PMID 36331819)
- [perfluorooctane sulfonic acid co-treated with Cellulose] results in decreased expression of MAP3K5 mRNA (PMID 36331819)
- [perfluorooctane sulfonic acid co-treated with Inulin] results in decreased expression of MAP3K5 mRNA (PMID 36331819)
- [perfluorooctane sulfonic acid co-treated with Cellulose] results in decreased expression of MAP3K7 mRNA (PMID 36331819)
- [perfluorooctane sulfonic acid co-treated with Cellulose] results in increased expression of MAP4 mRNA (PMID 36331819)
- [perfluorooctane sulfonic acid co-treated with Cellulose] results in decreased expression of MAP4K2 mRNA (PMID 36331819)
- [perfluorooctane sulfonic acid co-treated with Cellulose] results in increased expression of MAP4K4 mRNA (PMID 36331819)
- [perfluorooctane sulfonic acid co-treated with Inulin] results in decreased expression of MAP4K4 mRNA (PMID 36331819)
- [perfluorooctane sulfonic acid co-treated with Pectins] results in decreased expression of MAP4K5 mRNA (PMID 36331819)
- [perfluorooctane sulfonic acid co-treated with Inulin] results in decreased expression of MAP7 mRNA (PMID 36331819)
- [perfluorooctane sulfonic acid co-treated with Pectins] results in decreased expression of MAP7 mRNA (PMID 36331819)
- [perfluorooctane sulfonic acid co-treated with Inulin] results in decreased expression of MAP7D1 mRNA (PMID 36331819)
- 2,3-bis(4-hydroxyphenyl)-propionitrile promotes the reaction [perfluorooctane sulfonic acid results in decreased phosphorylation of MAPK1 protein] (PMID 34303733)
- 4,4',4''-(4-propyl-((1)H)-pyrazole-1,3,5-triyl) tris-phenol inhibits the reaction [perfluorooctane sulfonic acid results in decreased phosphorylation of MAPK1 protein] (PMID 34303733)
- [perfluorooctane sulfonic acid co-treated with Cellulose] results in decreased expression of MAPK1 mRNA (PMID 36331819)
- perfluorooctane sulfonic acid results in increased expression of and results in increased phosphorylation of MAPK1 protein (PMID 25677194)
- [perfluorooctane sulfonic acid co-treated with Cellulose] results in increased expression of MAPK13 mRNA (PMID 36331819)
- [perfluorooctane sulfonic acid co-treated with Cellulose] results in decreased expression of MAPK14 mRNA (PMID 36331819)
- 2,3-bis(4-hydroxyphenyl)-propionitrile promotes the reaction [perfluorooctane sulfonic acid results in decreased phosphorylation of MAPK3 protein] (PMID 34303733)
- 4,4',4''-(4-propyl-((1)H)-pyrazole-1,3,5-triyl) tris-phenol inhibits the reaction [perfluorooctane sulfonic acid results in decreased phosphorylation of MAPK3 protein] (PMID 34303733)
- [perfluorooctane sulfonic acid co-treated with Cellulose] results in increased expression of MAPK3 mRNA (PMID 36331819)
- perfluorooctane sulfonic acid results in increased expression of and results in increased phosphorylation of MAPK3 protein (PMID 25677194)
- [perfluorooctane sulfonic acid co-treated with Pectins] results in decreased expression of MAPK7 mRNA (PMID 36331819)
- Cannabidiol inhibits the reaction [perfluorooctane sulfonic acid results in increased expression of MAPK8 mRNA] (PMID 36988283)
- Cannabidiol inhibits the reaction [perfluorooctane sulfonic acid results in increased phosphorylation of MAPK8 protein] (PMID 36988283)
- [perfluorooctane sulfonic acid co-treated with Cellulose] results in increased expression of MAPK8 mRNA (PMID 36331819)
- [perfluorooctane sulfonic acid co-treated with Inulin] results in decreased expression of MAPKAP1 mRNA (PMID 36331819)
- [perfluorooctane sulfonic acid co-treated with Inulin] results in decreased expression of MAPKAPK3 mRNA (PMID 36331819)
- [perfluorooctane sulfonic acid co-treated with Pectins] results in decreased expression of MAPKAPK3 mRNA (PMID 36331819)
- [perfluorooctane sulfonic acid co-treated with Cellulose] results in decreased expression of MAPKAPK5 mRNA (PMID 36331819)
- [perfluorooctane sulfonic acid co-treated with Cellulose] results in increased expression of MAPRE3 mRNA (PMID 36331819)
- [perfluorooctane sulfonic acid co-treated with Pectins] results in increased expression of MAPRE3 mRNA (PMID 36331819)
- [perfluorooctane sulfonic acid co-treated with Cellulose] results in decreased expression of MARCHF6 mRNA (PMID 36331819)
- [perfluorooctane sulfonic acid co-treated with Cellulose] results in increased expression of MARCHF7 mRNA (PMID 36331819)
- [perfluorooctane sulfonic acid co-treated with Pectins] results in increased expression of MARCHF7 mRNA (PMID 36331819)
- [perfluorooctane sulfonic acid co-treated with Cellulose] results in decreased expression of MARCHF8 mRNA (PMID 36331819)
- [perfluorooctane sulfonic acid co-treated with Pectins] results in decreased expression of MARCO mRNA (PMID 36331819)
- [perfluorooctane sulfonic acid co-treated with Cellulose] results in decreased expression of MARF1 mRNA (PMID 36331819)
- [perfluorooctane sulfonic acid co-treated with Inulin] results in decreased expression of MARF1 mRNA (PMID 36331819)
- [perfluorooctane sulfonic acid co-treated with Inulin] results in decreased expression of MARK3 mRNA (PMID 36331819)
- [perfluorooctane sulfonic acid co-treated with Pectins] results in decreased expression of MARK3 mRNA (PMID 36331819)
- [perfluorooctane sulfonic acid co-treated with Pectins] results in decreased expression of MARK4 mRNA (PMID 36331819)
- [perfluorooctane sulfonic acid co-treated with Inulin] results in decreased expression of MARVELD3 mRNA (PMID 36331819)
- [perfluorooctane sulfonic acid co-treated with Cellulose] results in decreased expression of MASP1 mRNA (PMID 36331819)
- [perfluorooctane sulfonic acid co-treated with Cellulose] results in decreased expression of MASP2 mRNA (PMID 36331819)
- [perfluorooctane sulfonic acid co-treated with Pectins] results in decreased expression of MASP2 mRNA (PMID 36331819)
- [perfluorooctane sulfonic acid co-treated with Cellulose] results in increased expression of MAST2 mRNA (PMID 36331819)
- [perfluorooctane sulfonic acid co-treated with Cellulose] results in decreased expression of MAST3 mRNA (PMID 36331819)
- [perfluorooctane sulfonic acid co-treated with Cellulose] results in decreased expression of MAT1A mRNA (PMID 36331819)
- [perfluorooctane sulfonic acid co-treated with Inulin] results in decreased expression of MAT1A mRNA (PMID 36331819)
- [perfluorooctane sulfonic acid co-treated with Cellulose] results in increased expression of MAT2A mRNA (PMID 36331819)
- [perfluorooctane sulfonic acid co-treated with Inulin] results in increased expression of MAT2A mRNA (PMID 36331819)
- [perfluorooctane sulfonic acid co-treated with Cellulose] results in increased expression of MAT2B mRNA (PMID 36331819)
- [perfluorooctane sulfonic acid co-treated with Cellulose] results in decreased expression of MAVS mRNA (PMID 36331819)
- [perfluorooctane sulfonic acid co-treated with Pectins] results in decreased expression of MAVS mRNA (PMID 36331819)
- [perfluorooctane sulfonic acid co-treated with Pectins] results in decreased expression of MBD1 mRNA (PMID 36331819)
- [perfluorooctane sulfonic acid co-treated with Inulin] results in increased expression of MBD3 mRNA (PMID 36331819)
- [perfluorooctane sulfonic acid co-treated with Pectins] results in decreased expression of MBD5 mRNA (PMID 36331819)
- [perfluorooctane sulfonic acid co-treated with Cellulose] results in decreased expression of MBL1 mRNA (PMID 36331819)
- [perfluorooctane sulfonic acid co-treated with Pectins] results in decreased expression of MBL1 mRNA (PMID 36331819)
- [perfluorooctane sulfonic acid co-treated with Cellulose] results in decreased expression of MBL2 mRNA (PMID 36331819)
- [perfluorooctane sulfonic acid co-treated with Pectins] results in decreased expression of MBL2 mRNA (PMID 36331819)
- [perfluorooctane sulfonic acid co-treated with Pectins] results in increased expression of MBLAC2 mRNA (PMID 36331819)
- [perfluorooctane sulfonic acid co-treated with Cellulose] results in increased expression of MBNL2 mRNA (PMID 36331819)
